Caption: Hedgehog pathway expression in the adrenal gland. β-Galactosidase activity staining of reporter mice shows that, in the adrenal gland, Gli1 and Ptch are expressed primarily in the capsule, whereas the predominant ligand, Shh, is found in the subcapsular region of the cortex. In the absence of Shh, Ptch inhibits Smo. Upon Shh binding, Smo is released from Ptch inhibition and activates nuclear translocation of Gli transcription factors. Abbreviations: Gli, Glioma-associated oncogene; Ptch, Patched; Shh, Sonic hedgehog; Smo, Smoothened.
Paper: Hedgehog Signaling and Steroidogenesis Annual Review of Physiology. Isabella Finco, et al. Annu Rev Physiol. ;77:105-129. PMC4820821, F3
Pathway figure: Hedgehog pathway expression in the adrenal gland
